Mechanism of apelin reduces fibrosis in the atrium of Ang II-treated rat through TGFB1/Smad2/Alpha-SMA signaling pathway
Apelin Inhibits Angiotensin II-Induced Atrial Fibrosis and Atrial Fibrillation via TGF-β1/Smad2/α-SMA Pathway. Wenkui Lv, et al. Front Physiol. 2020;11:583570. PMC7711167, FIGURE 6

The mechanism of apelin reduces fibrosis in the atrium of Ang II-treated rat through TGF-β1/Smad2/α-SMA signaling pathway.

Candidate Homo sapiens genes, from OCR of the figure and alias matching: APLN, TGFB1, TGFB2, TGFB3, SMAD2
